fluorotelomer phosphate diesters
Homo sapiens, Comparative Toxicogenomics Database, MeSH C000720073

Effects on cell and tissue processes:
- [Fluorocarbons results in increased abundance of fluorotelomer phosphate diesters] which results in decreased female pregnancy (PMID 36240624)
